Reaction: trypanothione (MNXM1596) + Enzyme-Glutathione-Phosphate-Spermidine complex (MNXM163373) = Enzyme-Glutathione-Phosphate-Spermidine-Trypanothione complex (MNXM167691)
Not balanced or not checked.

The same reaction in each source database:
- SABIO-RK: Reduced trypanothione + Enzyme-Glutathione-Phosphate-Spermidine complex = Enzyme-Glutathione-Phosphate-Spermidine-Trypanothione complex

Names: trypanothione synthase
EC numbers: 6.3.1.9 (trypanothione synthase)
Source identifiers: SABIO-RK 14039
MetaNetX MNXR132567
